Pathway figure: Interaction of mTOR and Erk1/2 signaling to regulate oligodendrocyte differentiation
Paper: Interaction of mTOR and Erk1/2 signaling to regulate oligodendrocyte differentiation. JinXiang Dai, et al. Glia. ;62(12):2096-2109. PMC4406223, Figure 4
Automatic matches of the figure's words to Homo sapiens gene names (unchecked): IRS1, RS1, CTRL

Caption: Single and combinatorial treatments of inhibitors were added to rat OPCs upon the addition of T3 and cells were collected 1 day post treatment. (A) Representative western blot analysis of phosphorylated and total Erk 1/2, Akt and S6RP expression levels. Increased pErk1/2 was observed after 24 h treatment with LY294002, Rapamycin or Torin1 (red asterisks). Combined treatment with Rapamycin and LY294002 reduced Rapamycin-mediated Erk1/2 activation (green asterisk); in contrast, LY294002 and Torin1 increased the Torin1-mediated Erk pathway activation (green asterisk). (B) A schematic of the crosstalk between the pathways upon inhibitor treatments. Single or multiple drug treatments resulting in inhibited protein kinases (red) or activated protein kinases (green) are represented. Increased size of the kinase represents an increase in activation (larger circle = dramatic increases) and the thick arrows represent a strong feedback mechanism (e.g., arrow from S6K to IRS-1).
